Relations of Homo sapiens ZMAT4 in Comparative Toxicogenomics Database, through Pathway Commons
Pathway Commons computed the links between genes from records about chemicals. Many just mean that two genes share a chemical or a treatment in the cited papers.

ZMAT4 has its expression controlled by NOG [PMID 27188386].
ZMAT4 is affected by all-trans-retinoic acid [PMID 23724009]; amphotericin B [PMID 28534445]; atrazine [PMID 22378314]; benzo[a]pyrene [PMID 27901495, 30157460]; benzo[e]pyrene [PMID 30157460]; bisphenol A [PMID 31601247]; cisplatin [PMID 27392435]; dexamethasone [PMID 25047013, 34464682]; dioxygen [PMID 24236059]; dorsomorphin [PMID 27188386]; methapyrilene [PMID 30157460]; silicon dioxide [PMID 25895662]; sunitinib [PMID 31533062]; triclosan [PMID 30510588]; valproic acid [PMID 23179753, 25979313, 26272509, 27188386, 28001369, 29154799].